A KEGG ortholog group

Pathways
* Ribosome (map03010)
* Coronavirus disease - COVID-19 (map05171)

Functional classification
* KEGG Orthology (KO) > Brite Hierarchies > Protein families: genetic information processing > Ribosome
* Ribosome > Ribosomal proteins > Eukaryotes > Large subunit
* Ribosome > Ribosomal proteins > Archaea > Large subunit
* Ribosomal proteins [br01610.html] > Ribosomal proteins in prokaryotes and eukaryotes

The ortholog described above: large subunit ribosomal protein L30e
KEGG ortholog K02908
Symbol: RP-L30e, RPL30

Genes in model organisms
* Homo sapiens (human): 100652953, RPL30
* Mus musculus (house mouse): Gm46415, Rpl30, Gm6109, Gm6570, Gm7429
* Drosophila melanogaster (fruit fly): RpL30
* Caenorhabditis elegans (nematode): rpl-30
* Saccharomyces cerevisiae (budding yeast): RPL30
* Arabidopsis thaliana (thale cress): AT1G36240, AT1G77940, RLK902
* Rattus norvegicus (rat): Rpl30l3, Rpl30l2, 108351936, Rpl30l1, Rpl30-ps7, Rpl30
* Danio rerio (zebrafish): rpl30
* Schizosaccharomyces pombe (fission yeast): rpl3002, rpl3001
* Oryza sativa japonica (Japanese rice): OsJ_01280, 4327587, 4339162

Cross-references
* COG: COG1911
* GO: 0022625

References
* Odintsova TI et al. Characterization and analysis of posttranslational modifications of the human large cytoplasmic ribosomal subunit proteins by mass spectrometry and Edman sequencing. J Protein Chem 22:249-58 (2003) doi:10.1023/a:1025068419698
